MIBiG BGC0002176: culmorin, (+)-juniperol(longiborneol), 15-acetyldeoxynivalenol

Organism: Fusarium graminearum PH-1 (NCBI taxon 229533)
Biosynthetic class: terpene
Locus: CM000574.1, positions 10717529-10718727. Evidence linking the locus to the compound: Knock-out studies; Heterologous expression
Annotation: completeness partial, quality questionable.

Compounds
- culmorin: C15H26O2, 238.3657 Da; SMILES CC1(C)CCCC2(C)C3C(O)CC2(C)C(O)C31; bioactivity: antifungal; database ids npatlas:NPA032745, pubchem:368926
- (+)-juniperol(longiborneol): C15H26O, 222.3663 Da; SMILES CC1(CCCC2(C3C1[C@@H](C2(CC3)C)O)C)C; database ids pubchem:6432447
- 15-acetyldeoxynivalenol: C17H22O7, 338.3524 Da; SMILES CC1=C[C@@H]2[C@]([C@@H](C1=O)O)([C@]3(C[C@H]([C@H]([C@@]34CO4)O2)O)C)COC(=O)C; bioactivity: cytotoxic; database ids pubchem:10382483

Genes, in cluster order
- FGSG_10397 (ESU17105.1; 339 aa, + strand): hypothetical protein. predicted role: biosynthetic; domains TRI5

References: PMID 19880637, PMID 26673640, doi:10.1128/AEM.02017-09, doi:10.1021/acs.jnatprod.5b00676, PMID 11122521, doi:10.1074/jbc.m109.045047